SynGO synapse annotation of Stau2
Organism: Rattus norvegicus
Type: Gene Ontology causal activity model
Rationale: Fig.1: "The intron-containing Calm3 mRNA isoform interacts with Stau2 and localizes to dendrites" - "This was confirmed by IP experiments: Only Calm3 transcripts were highly enriched in the immunoprecipitates of Stau2-containing RNPs (Fig 1B) [10], but no enrichment was obtained with control PIS IPs." Fig.2: "Neuronal activity regulates dendritic localization of Calm3 intron-containing endogenous and GFP reporter RNAs" - Note: NMDA is used for stimulation which provides synaptic context to this data. Fig.3: "Stau2 overexpression increases the dendritic localization of Calm3 intron-containing GFP reporter mRNA" - "To investigate whether Stau2 directly mediates dendritic localization of intron-containing transcripts, we evaluated the subcellular localization of the different GFP mRNA reporters when they were co-expressed with the exogenous 62-kDa isoform of Stau2 (TagRFP-Stau262). TagRFP-Stau262 expression significantly increased the dendritic localization of the intron-containing reporter mRNAs (Figs 3A and B, and EV3A and B). " Fig.4: "Dendritic localization of endogenous intron-containing Calm3L mRNA is regulated by Stau2 expression levels" - "Here, we observed that downregulation of Stau2 using transiently transfected shRNA (shStau2) [21] in rat hippocampal neurons led to substantial reduction of dendritically localized intron-retaining Calm3L transcripts (Fig 4A and C), while a control shRNA (shControl) did not (Fig EV4A). Importantly, the reduction in dendritic localization of Calm3L mRNA was completely rescued when an RNAi-resistant Stau2 (Stau2R) [6] was co-expressed together with shStau2 (Fig 4B and C). " Note: a combination of Stau2; Staufen 2 perturbation and NMDA application should have been included in the experiments. I do not know why this is not included in the paper. The authors mention: " Since this dendritic Calm3L mRNA localization is regulated by NMDA receptor activation, it is tempting to speculate that Calm3L recruitment enables local protein synthesis at synapses.". Experimental description: - "Representative Calm3 intron FISH images of primary rat hippocampal neurons (DIV12) that were either stimulated by NMDA "
Gene products: Stau2

Annotated activities:
1. activity of Stau2 [PMID 16418534]
   part of: anterograde dendritic transport of messenger ribonucleoprotein complex (occurs in hippocampal formation) [PMID 16418534]